Reactions and enzymes of one metabolic pathway
- farnesyl diphosphatase (EC 3.1.7.6) [Saccharomyces cerevisiae S288C PHO8; Bacillus subtilis subsp. subtilis str. 168 yisP]: (2E,6E)-farnesyl diphosphate + H2O = (2E,6E)-farnesol + diphosphate
   note: natural substrates
   ids: KEGG R08697; MetaCyc RXN-8617; BRENDA BR49326
- juvenile hormone-III synthase (EC 2.1.1.325) [Arabidopsis thaliana FAMT]: S-adenosyl-L-methionine + juvenile hormone III acid = S-adenosyl-L-homocysteine + juvenile hormone III
   note: natural substrates
   ids: KEGG R08151; MetaCyc RXN-11771; BRENDA BR51663
- farnesoate epoxidase (EC 1.14.14.128): (2E,6E)-farnesoate + dioxygen + reduced [NADPH-hemoprotein reductase] = juvenile hormone III acid + oxidized [NADPH-hemoprotein reductase] + H2O
   note: natural substrates, generic, protein
   ids: MetaCyc RXN-11770
- aldose reductase (EC 1.1.1.21) [Homo sapiens AKR1B1; Mus musculus Akr1b7, Akr1b8, Akr1b1; Saccharomyces cerevisiae S288C GRE3]; farnesol dehydrogenase (NADP+) (EC 1.1.1.216) [Homo sapiens AKR1B15]: (2E,6E)-farnesol + NADP+ = (2E,6E)-farnesal + NADPH + H+
   note: natural substrates
   ids: KEGG R03264; MetaCyc FARNESOL-DEHYDROGENASE-RXN; BRENDA BR33672
- aldehyde dehydrogenase (NAD+) (EC 1.2.1.3) [Homo sapiens ALDH1A1, ALDH1B1, ALDH3A2, ALDH3B2, ALDH7A1, ALDH9A1, ALDH2; Mus musculus Aldh1a1, Aldh1a7, Aldh1b1, Aldh3a2, Aldh3b2, Aldh3b3, Aldh7a1, Aldh9a1, Aldh2; Saccharomyces cerevisiae S288C ALD2, ALD3, HFD1; Arabidopsis thaliana ALDH22A1, ALDH2B4, ALDH2B7, ALDH2C4, ALDH3F1, ALDH3H1, ALDH3I1, ALDH7B4; Bacillus subtilis subsp. subtilis str. 168 ywdH, aldX, dhaS, aldY]; long-chain-aldehyde dehydrogenase (EC 1.2.1.48) [Homo sapiens ALDH3B1, ALDH3B2; Mus musculus Aldh3b1, Aldh3b2]; farnesal dehydrogenase (EC 1.2.1.94) [Homo sapiens ALDH3A2; Mus musculus Aldh3a2]: (2E,6E)-farnesal + NAD+ + H2O = (2E,6E)-farnesoate + NADH + 2 H+
   note: farnesal dehydrogenase; natural substrates
   ids: KEGG R08146; MetaCyc RXN-11619; BRENDA BR49963
Gene names in square brackets are Swiss-Prot proteins with that EC number.

Pathway: juvenile hormone III biosynthesis II (MetaCyc pathway; reactions matched in BKMS-react)